# Efgartigimod alfa and hyaluronidase
KEGG drug D12684
Also called: Efgartigimod alfa (genetical recombination) and vorhyaluronidase alfa (genetical recombination); Efgartigimod alfa and hyaluronidase-qvfc; Vyvgard hytrulo (TN); Vyvdura (TN)

Properties:
- Component: Efgartigimod alfa, Hyaluronidase (human recombinant)

Efficacy:
- Autoimmune disease treatment

Diseases:
- Generalized myasthenia gravis (AChR antibody positive)

Classification:
- Anatomical Therapeutic Chemical (ATC) classification > L ANTINEOPLASTIC AND IMMUNOMODULATING AGENTS > L04 IMMUNOSUPPRESSANTS > L04A IMMUNOSUPPRESSANTS > L04AA Selective immunosuppressants > L04AA58 Efgartigimod alfa
- USP drug classification > Antimyasthenic Agents > Efgartigimod Alfa/ Hyaluronidase
- Therapeutic category of drugs in Japan > 6  Agents against pathologic organisms and parasites > 63  Biological preparations > 639  Miscellaneous > 6399  Others
- New drug approvals in Japan [br08318.html] > Drugs with new active ingredients

Comment:
- Therapeutic category: 6399
- ATC code: L04AA58
- Product: D12684<JP/US>

Cross-references:
- PubChem: 497621097
